# hsa-miR-6124

Organism: Mus musculus
Source: miRTarBase
Content: experimentally tested microRNA to target interactions; genes are those of the organism named

Weak evidence from HITS-CLIP聽, PMID 24038734 (1):
Map1b
